Pathway figure: Cartoons of major reactions of intrinsic (A) and extrinsic (B) pathways of coagulation
Paper: Structure and function of therapeutic antibodies approved by the US FDA in 2024. William R Strohl, et al. Antib Ther. 2025 Jul;8(3). PMC12454936, F7

Caption: Cartoons of major reactions of intrinsic (A) and extrinsic (B) pathways of coagulation. A. Key steps in the intrinsic pathway, initiated by surface damage to endothelial tissue [328, 329]. Formation of the “tenase” complex (1.), including factor IXa (FIXa), factor VIIIa (FVIIIa), and factor X (FX), results in activation of FX to FXa (2.), which can then enter the common coagulation pathway [328, 329]. In the absence of active FVIIIa due to either genetic loss or presence of inhibitors, the BisAb emicizumab (3.), which binds FIXa and FX (4.), can act as a FVIIIa mimetic, which confers the conformation of FIXa required to activate FX to FXa (5.) [330], which can enter the common coagulation pathway. B. Key steps in extrinsic pathway, initiated by TF in response to external trauma [328, 329]. TF recruits factor VII and activates it to FVIIa (1.). The TF/FVIIa complex recruits FX and immediately converts it to FXa (2.), which can enter the common coagulation pathway (3.) [328, 331]. TFPI recognizes, binds and blocks the TF/FVIIa/FXa ternary complex through binding of Kunitz domain 1 (KU1) to FVIIa/TF and Kunitz domain 2 (KU2) to FXa (4.). Alternatively, TFPI can bind free FXa (5.) which then complexes with TF/FVIIa to form the inhibited ternary complex (4.). Both marstacimab and concizumab bind to the KU2 domain of TFPI (6.) to block the inhibition of TFPI on FXa and the TF/VIIa/FXa ternary complex [332, 333]. The antibody action allows for production of FXa which can enter the common coagulation pathway [328, 329]
